The SARS9b (SARS9b) Family (TC 9.B.376)

Transporter Classification Database family. Class 9: Incompletely Characterized Transport Systems; subclass 9.B: Putative transport proteins. 3 transport systems.

9.B.376.1.1  SARS9b protein of 98 aas and possibly 3 TMSs of low hydrophobicity. 3-d structures are available (2CME_A-E) (Meier et al. 2006).
  Example: SARS9b of severe acute respiratory syndrome-related coronavirus
  Protein: NP_828859.1 - hypothetical protein sars9b - Severe acute respiratory syndrome-related coronavirus

9.B.376.1.2  ORF9b of 96 aas and possibly 2 or 3 TMSs with low levels of hydrophobicity.
  Example: ORF9b of severe acute respiratory syndrome-related coronavirus (SARS)
  Protein: APO40587.1 - ORF9b - Severe acute respiratory syndrome-related coronavirus

9.B.376.1.3  SARS lipid binding protein of 97 aas and 3 potential TMSs.
  Example: LBP of Bat SARS-like coronavirus
  Protein: AVP78050.1 - hypothetical protein - Bat SARS-like coronavirus